delta5-3-ketosteroid isomerase
KEGG reaction R07427

Equation
Campesterol <=> Campest-4-en-3beta-ol

Compounds
Campesterol (C01789, C28H48O)
Campest-4-en-3beta-ol (C15784, C28H48O)

Substrate-product pairs
Campesterol / Campest-4-en-3beta-ol (RC01889)

Pathways
Brassinosteroid biosynthesis (map00905)
Metabolic pathways (map01100)
Biosynthesis of secondary metabolites (map01110)

Comment
enzyme not yet characterized

References
Noguchi T et al. Arabidopsis det2 is defective in the conversion of (24R)-24-methylcholest-4-En-3-one to (24R)-24-methyl-5alpha-cholestan-3-one in brassinosteroid biosynthesis. Plant Physiol 120:833-40 (1999) PMID:10398719
